succinate to plastoquinol oxidase (MetaCyc pathway; reactions matched in BKMS-react)

1. succinate + plastoquinone = fumarate + plastoquinol
   enzyme: succinate dehydrogenase (EC 1.3.5.1) [Homo sapiens SDHA, SDHB; Mus musculus Sdha, Sdhb; Saccharomyces cerevisiae S288C SDH1, SDH2, YJL045W; Escherichia coli K-12 frdA, frdB, sdhA, sdhB; Arabidopsis thaliana SDH1-1, SDH1-2, SDH2-1, SDH2-2, SDH2-3; Bacillus subtilis subsp. subtilis str. 168 sdhA, sdhB]
   note: natural substrates
   ids: MetaCyc RXN1YI0-14
2. H+ + dioxygen + plastoquinol = H+ + H2O + plastoquinone
   enzyme:  (EC 1.1.3)
   note: natural substrates
   ids: MetaCyc RXN1YI0-23
Gene names in square brackets are Swiss-Prot proteins with that EC number.